One subsystem of iUMNK88_1353, a genome-scale metabolic model of Escherichia coli UMNK88: 26 reactions and 22 genes.

reaction | equation | compartment | EC | gene rule | PMID
Phosphoribosylaminoimidazole carboxylase (mutase rxn) | 5-amino-1-(5-phospho-D-ribosyl)imidazole-4-carboxylate ⇌ 5-phosphoribosyl-5-carboxyaminoimidazole | cytosol | 5.4.99.18 | purE | -
Aspartate carbamoyltransferase | L-Aspartate + Carbamoyl phosphate → N-Carbamoyl-L-aspartate + H+ + Phosphate | cytosol | 2.1.3.2 | (pyrI and pyrB) or pyrB | -
Dihydroorotase | (S)-Dihydroorotate + H2O ⇌ N-Carbamoyl-L-aspartate + H+ | cytosol | 3.5.2.3 | pyrC | -
CTP synthase (glutamine) | ATP + L-Glutamine + H2O + UTP → ADP + CTP + L-Glutamate + 2 H+ + Phosphate | cytosol | 6.3.4.2 | pyrG | -
Dihydoorotic acid dehydrogenase (quinone8) | (S)-Dihydroorotate + Ubiquinone-8 → Orotate + Ubiquinol-8 | cytosol | - | pyrD | -
Orotate phosphoribosyltransferase | Orotidine 5'-phosphate + Diphosphate ⇌ Orotate + 5-Phospho-alpha-D-ribose 1-diphosphate | cytosol | 2.4.2.10 | pyrE | -
Glutamine phosphoribosyldiphosphate amidotransferase | L-Glutamine + H2O + 5-Phospho-alpha-D-ribose 1-diphosphate → L-Glutamate + Diphosphate + 5-Phospho-beta-D-ribosylamine | cytosol | 2.4.2.14 | purF | -
Phosphoribosylglycinamide synthase | ATP + Glycine + 5-Phospho-beta-D-ribosylamine ⇌ ADP + N1-(5-Phospho-D-ribosyl)glycinamide + H+ + Phosphate | cytosol | 6.3.4.13 | purD | -
Phosphoribosylglycinamide formyltransferase | 10-Formyltetrahydrofolate + N1-(5-Phospho-D-ribosyl)glycinamide ⇌ N2-Formyl-N1-(5-phospho-D-ribosyl)glycinamide + H+ + 5,6,7,8-Tetrahydrofolate | cytosol | 2.1.2.2 | purN | -
Phosphoribosylformylglycinamidine synthase | ATP + N2-Formyl-N1-(5-phospho-D-ribosyl)glycinamide + L-Glutamine + H2O → ADP + 2-(Formamido)-N1-(5-phospho-D-ribosyl)acetamidine + L-Glutamate + H+ + Phosphate | cytosol | 6.3.5.3 | purL | -
Phosphoribosylaminoimidazole synthase | ATP + 2-(Formamido)-N1-(5-phospho-D-ribosyl)acetamidine → ADP + 5-amino-1-(5-phospho-D-ribosyl)imidazole + 2 H+ + Phosphate | cytosol | 6.3.3.1 | purM | -
Phosphoribosylaminoimidazole carboxylase | 5-amino-1-(5-phospho-D-ribosyl)imidazole + ATP + Bicarbonate → 5-phosphoribosyl-5-carboxyaminoimidazole + ADP + H+ + Phosphate | cytosol | 6.3.4.18 | purK | -
Phosphoribosylaminoimidazolecarboxamide formyltransferase | 10-Formyltetrahydrofolate + 5-Amino-1-(5-Phospho-D-ribosyl)imidazole-4-carboxamide ⇌ 5-Formamido-1-(5-phospho-D-ribosyl)imidazole-4-carboxamide + 5,6,7,8-Tetrahydrofolate | cytosol | 2.1.2.3 | purH | -
IMP cyclohydrolase | H2O + IMP ⇌ 5-Formamido-1-(5-phospho-D-ribosyl)imidazole-4-carboxamide | cytosol | 2.1.2.3, 3.5.4.10 | purH | -
GAR transformylase-T | ATP + Formate + N1-(5-Phospho-D-ribosyl)glycinamide → ADP + N2-Formyl-N1-(5-phospho-D-ribosyl)glycinamide + H+ + Phosphate | cytosol | 2.1.2.- | purT | -
Dihydroorotic acid (menaquinone-8) | (S)-Dihydroorotate + Menaquinone 8 → Menaquinol 8 + Orotate | cytosol | - | pyrD | -
Orotidine-5'-phosphate decarboxylase | H+ + Orotidine 5'-phosphate → CO2 + UMP | cytosol | 4.1.1.23 | pyrF | -
Phosphoribosylaminoimidazolesuccinocarboxamide synthase | 5-amino-1-(5-phospho-D-ribosyl)imidazole-4-carboxylate + L-Aspartate + ATP → (S)-2-[5-Amino-1-(5-phospho-D-ribosyl)imidazole-4-carboxamido]succinate + ADP + H+ + Phosphate | cytosol | 6.3.2.6 | purC | -
Adenylosuccinate lyase | (S)-2-[5-Amino-1-(5-phospho-D-ribosyl)imidazole-4-carboxamido]succinate ⇌ 5-Amino-1-(5-Phospho-D-ribosyl)imidazole-4-carboxamide + Fumarate | cytosol | 4.3.2.2 | purB | -
Adenylsuccinate lyase | N6-(1,2-Dicarboxyethyl)-AMP ⇌ AMP + Fumarate | cytosol | 4.3.2.2 | purB | -
Fumarate dependent DHORD | (S)-Dihydroorotate + Fumarate → Orotate + Succinate | cytosol | 1.3.98.1 | - | -
Phosphoribosylaminoimidazolesuccinocarboxamide synthase | 5-amino-1-(5-phospho-D-ribosyl)imidazole-4-carboxylate + L-Aspartate + ATP ⇌ (S)-2-[5-Amino-1-(5-phospho-D-ribosyl)imidazole-4-carboxamido]succinate + ADP + H+ + Phosphate | cytosol | 6.3.2.6 | purC | -
Adenylosuccinate synthase | L-Aspartate + GTP + IMP → N6-(1,2-Dicarboxyethyl)-AMP + GDP + 2 H+ + Phosphate | cytosol | 6.3.4.4 | purA | -
GMP reductase | GMP + 2 H+ + NADPH → IMP + NADP+ + Ammonium | cytosol | 1.7.1.7 | guaC | -
IMP dehydrogenase | H2O + IMP + NAD+ → H+ + NADH + Xanthosine 5'-phosphate | cytosol | 1.1.1.205 | guaB | -
GMP synthase | ATP + L-Glutamine + H2O + Xanthosine 5'-phosphate → AMP + L-Glutamate + GMP + 2 H+ + Diphosphate | cytosol | 6.3.5.2 | guaA | -

Genes: purE, purK, pyrI, pyrB, purB, purA, pyrG, pyrD, pyrC, purH, purN, purT, purF, guaC, guaA, guaB, pyrF, pyrE, purD, purM, purC, purL

Subsystem: Purine and Pyrimidine Biosynthesis